PPP1CB
Organism: Homo sapiens

Complexes listed under this subunit:
1. SHOC2-MRAS-PPP1CB complex: MRAS, PPP1CB, SHOC2 [ComplexPortal, KEGG-MEDICUS; PMID 14755292, 35830882, 35831509, 27264673]